Curated chemical-gene interactions, Comparative Toxicogenomics Database
Organism: Rattus

The compound results in increased expression of mRNA:
- ACAA2, ACADL, ACADM, ACOX1, ACSL1, ACSL3, ACSL4, ANGPTL4, AQP7, CPT1A, CPT1B, CPT2, DGAT1, ECH1, EHHADH, ETFDH, FABP1, FABP5, FABP7, FADS2, GK, HMGCS2, HSPD1, KLF10, LDHA, LPL, MLYCD, NR1H3, PCK1, PPARA, RXRG, SCD1, SLC22A5, SLC27A2, TXNIP (PMID 34952357)
- PAX8 (PMID 32417585)

The compound results in decreased expression of mRNA:
- APOA5, APOC3, CREB1, CYP7A1, PPARGC1A (PMID 34952357)
- SLC5A5, TTF1 (PMID 32417585)

Compound: ammonium 2,3,3,3-tetrafluoro-2-(heptafluoropropoxy)-propanoate (MeSH C000611729)
